Curated lipid reactions of one Mycobacterium tuberculosis H37Rv enzyme (SwissLipids):

- acetyl-CoA + ATP + bicarbonate => ADP + phosphate + malonyl-CoA + H+ [RHEA:11309]
- ATP + propionyl-CoA + bicarbonate => methylmalonyl-CoA + H+ + ADP + phosphate [RHEA:43661]

Together, these records describe accA3-accE5-MTCY71.20 (Biotin-dependent acetyl-/propionyl-coenzyme A carboxylase epsilon subunit, P96886, P96890, P9WQH7), Mycobacterium tuberculosis H37Rv.